MNXR152876: adenosylcobinamide amidohydrolase

Reaction: adenosylcob(III)inamide + H2O = (R)-1-aminopropan-2-ol + adenosylcob(III)yrate
Mass and charge balanced.
Compounds:
- adenosylcob(III)inamide (MNXM1103715; chebi:2480), C58H84CoN16O11, charge 1, SMILES CC1=C2N3[C@H]([C@H](CC(N)=O)[C@@]2(C)CCC(=O)NC[C@@H](C)O)[C@]2(C)[N+]4=C(C(C)=C5[N+]6=C(C=C7[N+](=C1[C@@H](CCC(N)=O)C7(C)C)[Co-2]364C[C@H]1O[C@@H](N3C=NC4=C3N=CN=C4N)[C@H](O)[C@@H]1O)[C@@H](CCC(N)=O)[C@]5(C)CC(N)=O)[C@@H](CCC(N)=O)[C@]2(C)CC(N)=O
- H2O (WATER; mnx:WATER), H2O, charge 0, SMILES [H]O[H]
- (R)-1-aminopropan-2-ol (MNXM1107676; chebi:42677), C3H10NO, charge 1, SMILES C[C@@H](O)C[NH3+]
- adenosylcob(III)yrate (MNXM877; chebi:58504), C55H76CoN15O11, charge 0, SMILES CC1=C2N3[C@H]([C@H](CC(N)=O)[C@@]2(C)CCC(=O)[O-])[C@]2(C)[N+]4=C(C(C)=C5[N+]6=C(C=C7[N+](=C1[C@@H](CCC(N)=O)C7(C)C)[Co-2]364C[C@H]1O[C@@H](N3C=NC4=C3N=CN=C4N)[C@H](O)[C@@H]1O)[C@@H](CCC(N)=O)[C@]5(C)CC(N)=O)[C@@H](CCC(N)=O)[C@]2(C)CC(N)=O
EC numbers: 3.5.1.90 (adenosylcobinamide hydrolase)

The same reaction in each source database:
- KEGG R05226 (adenosylcobinamide amidohydrolase): Adenosyl cobyrinate hexaamide + (R)-1-Aminopropan-2-ol <=> Adenosyl cobinamide + H2O
- MetaCyc R346-RXN: adenosylcobinamide + H2O => (R)-1-aminopropan-2-ol + adenosylcobyrate
- Rhea 23504: adenosylcob(III)inamide + H2O = (R)-1-aminopropan-2-ol + adenosylcob(III)yrate
- ModelSEED rxn03541 (adenosylcobinamide amidohydrolase; R05226): 1-Aminopropan-2-ol + Adenosylcobyric acid = H2O + Adenosyl cobinamide
- ModelSEED rxn20710 (CbiZ; Adenosyl cobinamide amidohydrolase; AdoCbi amidohydrolase; R346-RXN.c; adenosylcobinamide amidohydrolase; adenosylcobinamide hydrolase): H2O + Adenosyl cobinamide = Adenosylcobyric acid + 1-Aminopropan-2-ol
